Compound: 3,4-Dihydroxyfluorene
KEGG compound C07717

## Properties
  Formula: C13H10O2
  Exact mass: 198.0681
  Mol weight: 198.22

## Reactions
  3,4-Dihydroxyfluorene + Oxygen <=> 2-Hydroxy-4-(1-oxo-1,3-dihydro-2H-inden-2-ylidene)-but-2-enoic acid (R05410, EC 1.13.11.-)
  Fluorene + Oxygen + 2 H+ <=> 3,4-Dihydroxyfluorene (R05541)
  (+)-(3S,4R)-cis-3,4-Dihydroxy-3,4-dihydrofluorene <=> 3,4-Dihydroxyfluorene + 2 H+ (R07804, EC 1.3.1.-)

## Pathways
  Polycyclic aromatic hydrocarbon degradation (map00624)
  Microbial metabolism in diverse environments (map01120)

## Cross-references
  CAS: 42523-20-6
  PubChem: 9919
  ChEBI: 28752
  J-GLOBAL: J2.374.015J
